MicroRNA-34a Mediates the Autocrine Signaling of PAR2-Activating Proteinase and Its Role in Colonic Cancer Cell Proliferation
MicroRNA-34a Mediates the Autocrine Signaling of PAR2-Activating Proteinase and Its Role in Colonic Cancer Cell Proliferation. Yiming Ma, et al. PLoS One. 2013;8(8):e72383. PMC3753253, F7

. The overall pathway by which the activation of PAR2 regulates cell proliferation.

Possible Homo sapiens genes, matched automatically to the figure's text: TGFB1, E2F4, E2F1, CCND1, E2F8, E2F3, E2F7, E2F2, E2F6, E2F5, JTB, TGFB3, TGFB2
